Pathway figure: Differential expression analysis of carbon metabolism genes in N
Paper: Transcriptomic Survey of How Acetate Addition Affected the Growth in Nannochloropsis oceanica (Suda & Miyashita) R. E. Lee. Yikai Wu, et al. Life (Basel). 2025 Sep;15(9). PMC12471308, F6

Caption: Differential expression analysis of carbon metabolism genes in N. oceanica under sodium acetate supplementation conditions. Differentially expressed genes were annotated on a simplified carbon metabolic pathway diagram, with arrows representing transcriptional changes. Arrows in different colors indicate varying levels of gene expression changes, with “red arrows” signifying upregulation and “blue arrows” signifying downregulation under sodium acetate supplementation
